Cobalt-precorrin 6B (cpd08373) in ModelSEED biochemistry

formula C44H48CoN4O16, charge -6, mass 947.0; SMILES C[C@@]1(CC(=O)[O-])C2=[NH+]C(=C1CCC(=O)[O-])C[C@]1(C)N=C(CC3=N[C@H]([C@H](CC(=O)[O-])[C@@]3(C)CCC(=O)[O-])[C@]3(C)[N]([Co+])/C(=C\2)[C@@H](CCC(=O)[O-])[C@]3(C)CC(=O)[O-])C(CCC(=O)[O-])=C1CC(=O)[O-]; InChIKey XQRBPOWGNCSFQM-RDKWKEIWSA-F

Synonyms: Cobalt-dihydro-precorrin 6; cobalt-dihydro-precorrin 6; cobalt-precorrin-6B; cobalt-precorrin-6y

KEGG C11543; MetaCyc CPD-9044; BiGG codhpre6

Formed in:
- NADPH + 2 H+ + Cobalt-precorrin 6 <=> NADP + Cobalt-precorrin 6B (rxn04050, EC 1.3.1.54)
- S-Adenosyl-homocysteine + H+ + Cobalt-precorrin 7 => S-Adenosyl-L-methionine + Cobalt-precorrin 6B (rxn07588, EC 2.1.1.-, 2.1.1.132)
- NADH + 2 H+ + Cobalt-precorrin 6 <=> NAD + Cobalt-precorrin 6B (rxn39513, EC 1.3.1.106)
Consumed in:
- 2 S-Adenosyl-L-methionine + Cobalt-precorrin 6B <=> CO2 + 2 S-Adenosyl-homocysteine + H+ + Cobalt-precorrin 8 (rxn04051, EC 2.1.1.132)
- S-Adenosyl-L-methionine + Cobalt-precorrin 6B <=> CO2 + S-Adenosyl-homocysteine + H+ + Cobalt-precorrin 7 (rxn39859, EC 2.1.1.196)